Itga11 (MGI:MGI:2442114)
Organism: Mus musculus
Type: Gene Ontology causal activity model

Annotated activities:
- Itga11 acts causally upstream of or within substrate-dependent cell migration (results in movement of fibroblast) [PMID 15183724]